Organism: Mus musculus
Source: PhosphoSitePlus regulatory sites

Modified sites with a known effect (1):
- T52 phosphorylation: QGLYSGVtTVELDTL | process: carcinogenesis, induced; DNA repair, induced; apoptosis, inhibited | PMID 37737247

Protein: Rrm1 (ribonucleotide reductase M1)
Protein type: DNA replication; EC 1.17.4.1; Nucleotide Metabolism - purine; Nucleotide Metabolism - pyrimidine; Other Amino Acids Metabolism - glutathione; Oxidoreductase
UniProt: P07742
